# Ppp1r9b-Tiam1 complex

Organism: Rattus norvegicus
Source: CORUM
Purification: two hybrid; coimmunoprecipitation
Reference: PMID 12531897

Spinophilin binding promotes the plasma membrane localization of Tiam1 and enhances the ability of Tiam1 to activate p70 S6 kinase.

Subunits (2):
- Tiam1 (TIAM Rac1 associated GEF 1): T-cell lymphoma invasion and metastasis 1
- Ppp1r9b (protein phosphatase 1, regulatory subunit 9B): Neurabin-2

Synonyms: Tiam1-spinophilin complex
Functions: protein complex assembly; kinase activator activity; small GTPase mediated signal transduction; plasma membrane
